GLN1 (SGD:S000006239)
GO-CAM causal activity model. Organism: Saccharomyces cerevisiae S288C.

Annotated activities:
- GLN1 has glutamine synthetase activity [mutant phenotype: PMID 1347768]
- GLN1 acts in L-glutamine biosynthetic process [direct assay: PMID 6129248]
Other statements:
- GLN1 (located in cytoplasm) [high throughput direct assay: PMID 11914276]
- GLN1 (located in nuclear periphery) [direct assay: PMID 25817432]
- GLN1 (located in nucleus) [high throughput direct assay: PMID 22842922]